STAM2: pathway-derived functional interactions
Reactome functional interaction network. Organism: Homo sapiens.

STAM2 acts on [catalysis, same complex, shared input] RPS27A, UBA52, UBB, UBC.
STAM2 is acted on by [catalysis] PTPN3.
STAM2 is functionally linked, without direction, to [same complex, shared input] AAK1, ACTR2, ACTR3, AMPH, AP2A1, AP2A2, AP2B1, AP2M1, AP2S1, AREG, ARPC1A, ARPC2, ARPC3, ARPC4, ARPC5, BIN1, BTC, CBL, CLTA, CLTB, CLTC, CLTCL1, CTTN, DNAJC6, DNM2, EGF, EGFR, EPGN, EPN1, EPN2, EPS15, EPS15L1, EREG, FCHO1, FCHO2, FNBP1, FNBP1L, GAK, GAPVD1, GRB2, HBEGF, HGF, HIP1, HIP1R, HSPA8, IL2, IL2RA, IL2RB, IL2RG, ITSN1, JAK1, JAK3, LCK, MET, NECAP1, OCRL, PACSIN2, PIK3C2A, RAB5A, REPS1, SGIP1, SH3GL2, SH3KBP1, SNX9, SPRY1, SPRY2, SYNJ1, SYNJ2, TGFA, TRIP10, WASL.
STAM2 is functionally linked, without direction, to [same complex] HGS, USP8.
STAM2 is functionally linked, without direction, to [shared input] MVB12A, MVB12B, TSG101, UBAP1, VPS28, VPS37A, VPS37B, VPS37C, VPS37D.